MNXR129908: cruzipain

Reaction: 2-Aminobenzoyl-KLR (MNXM162274) + LSKQ-N-(2,4-dinitrophenyl)ethylenediamine (MNXM168235) = 2-Aminobenzoyl-KLRLSKQ-N-(2,4-dinitrophenyl)ethylenediamine (MNXM165766) + H2O (WATER)
Not balanced or not checked.
Compounds:
- 2-Aminobenzoyl-KLR (MNXM162274; sabiorkM:25697)
- LSKQ-N-(2,4-dinitrophenyl)ethylenediamine (MNXM168235; sabiorkM:25746)
- 2-Aminobenzoyl-KLRLSKQ-N-(2,4-dinitrophenyl)ethylenediamine (MNXM165766; sabiorkM:25696)
- H2O (WATER; mnx:WATER), H2O, charge 0, SMILES [H]O[H]
EC numbers: 3.4.21; 3.4.22.51 (cruzipain)

The same reaction in each source database:
- SABIO-RK 10642: H2O + 2-Aminobenzoyl-KLRLSKQ-N-(2,4-dinitrophenyl)ethylenediamine = 2-Aminobenzoyl-KLR + LSKQ-N-(2,4-dinitrophenyl)ethylenediamine
